patatin-like phospholipase domain-containing protein 4
KEGG ortholog K11157
Symbol: PNPLA4
EC: 3.1.1.-

Reactions catalysed
- Retinyl palmitate + H2O <=> Retinol + Hexadecanoic acid (R02368)

Pathways
- Retinol metabolism (map00830)
- Metabolic pathways (map01100)

Genes in model organisms
- Homo sapiens (human): PNPLA4
- Caenorhabditis elegans (nematode): D1054.1
- Rattus norvegicus (rat): Pnpla4
- Danio rerio (zebrafish): pnpla4

References
- Lee WC et al. Isolation of a new gene GS2 (DXS1283E) from a CpG island between STS and KAL1 on Xp22.3. Genomics 22:372-6 (1994) PMID:7806223
